SynGO synapse annotation of PTPRD
Organism: Homo sapiens
Type: Gene Ontology causal activity model
Rationale: 7/6/2017 Pim Fig.3: The extracellular domain of IL1RAPL1 interacts with that of PTPδ. Fig.6: The IL1RAPL1/PTPδ complex recruits RhoGAP2 to synapses. - PTPδ is a presynaptic protein, IL1RAPL1 is a postsynaptic protein, the complex formation can be seen as a handshaking between synaptic compartment and is considered as a 'signal'. The term 'trans-synaptic signaling by trans-synaptic complex (GO:0099545)' was applied. - The role of PTPδ is not examined to the same extent as that of IL1RAPL1 int his paper. The application of the term 'trans-synaptic signaling by trans-synaptic complex (GO:0099545)' comes from the specificity of PTPδ as a presynaptic partner of IL1RAPL1 as shown in Fig.3.. Experimental description: Literal form M&M "Cell culture, transfection, staining and quantification of primary rat hippocampal neurons Low-density hippocampal neuronal cultures were prepared from E18-E19 rat hippocampi as previously described with minor modifications" 7/6/2017 Pim - Species of the over-expressed protein is traced back to **human** species via PMID:20139422. literal: "PTPδ-ecto-pDis and PTPσ-ecto-pDis have been previously described (19)"--> "...human PTP-δ-Ecto (NM_002839, aa 21-1174), ... "
Gene products: PTPRD

Annotated activities:
1. activity of PTPRD [PMID 21926414]
   part of: trans-synaptic signaling by trans-synaptic complex (occurs in glutamatergic synapse (part of hippocampal formation)) [PMID 21926414]